L-propargylglycine--L-glutamate ligase
KEGG ortholog K23672
Symbol: besA
EC: 6.3.2.-

## Reactions catalysed
L-Propargylglycine + L-Glutamate <=> gamma-L-Glutamyl-L-propargylglycine (R12410)

## Pathways
Biosynthesis of various other secondary metabolites (map00997)
Metabolic pathways (map01100)
Biosynthesis of secondary metabolites (map01110)

## Modules
Ethynylserine biosynthesis, lysine => ethynylserine (M00906)

## Cross-references
COG: COG2232 COG4868

## References
Marchand JA et al. Discovery of a pathway for terminal-alkyne amino acid biosynthesis. Nature 567:420-424 (2019) PMID:30867596
